# hsa-miR-329-5p
Organism: Homo sapiens
Identifier: MIMAT0026555

Regulation collected from pathway and interaction resources:
HNF4A (Hepatocyte nuclear factor 4-alpha) induces transcription of hsa-miR-329-5p [TransmiR; PMID 23775631]